References for The Choline Transporter-like (CTL) Family (TC 2.A.92)

Bryk, A.H. and J.R. Wiśniewski. (2017). Quantitative Analysis of Human Red Blood Cell Proteome. J Proteome Res 16: 2752-2761.
Dettmer, J., R. Ursache, A. Campilho, S. Miyashima, I. Belevich, S. O'Regan, D.L. Mullendore, S.R. Yadav, C. Lanz, L. Beverina, A. Papagni, K. Schneeberger, D. Weigel, Y.D. Stierhof, T. Moritz, M. Knoblauch, E. Jokitalo, and Y. Helariutta. (2014). CHOLINE TRANSPORTER-LIKE1 is required for sieve plate development to mediate long-distance cell-to-cell communication. Nat Commun 5: 4276.
Ferrada, E. and G. Superti-Furga. (2022). A structure and evolutionary-based classification of solute carriers. iScience 25: 105096.
Gao, Y.Q., J.G. Chen, Z.R. Chen, D. An, Q.Y. Lv, M.L. Han, Y.L. Wang, D.E. Salt, and D.Y. Chao. (2017). A new vesicle trafficking regulator CTL1 plays a crucial role in ion homeostasis. PLoS Biol 15: e2002978.
Iwao, B., M. Yara, N. Hara, Y. Kawai, T. Yamanaka, H. Nishihara, T. Inoue, and M. Inazu. (2016). Functional expression of choline transporter like-protein 1 (CTL1) and CTL2 in human brain microvascular endothelial cells. Neurochem Int 93: 40-50.
Kleopa, K.A. (2011). Autoimmune channelopathies of the nervous system. Curr Neuropharmacol 9: 458-467.
Kommareddi, P.K., T.S. Nair, Y. Raphael, S.A. Telian, A.H. Kim, H.A. Arts, H.K. El-Kashlan, and T.E. Carey. (2007). Cochlin isoforms and their interaction with CTL2 (SLC44A2) in the inner ear. J Assoc Res Otolaryngol 8: 435-446.
Kraner, M.E., K. Link, M. Melzer, A.B. Ekici, S. Uebe, P. Tarazona, I. Feussner, J. Hofmann, and U. Sonnewald. (2017). Choline transporter-like1 (CHER1) is crucial for plasmodesmata maturation in Arabidopsis thaliana. Plant J. 89: 394-406.
Michel V. and Bakovic M. (2009). The solute carrier 44A1 is a mitochondrial protein and mediates choline transport. FASEB J. 23(8):2749-58.
Nabokina, S.M., V.S. Subramanian, and H.M. Said. (2016). The human colonic thiamine pyrophosphate transporter (hTPPT) is a glycoprotein and N-linked glycosylation is important for its function. Biochim. Biophys. Acta. 1858: 866-871.
Nair T.S., K.E. Kozma, N.L. Hoefling, P.K. Kommareddi, Y. Ueda, T.W. Gong, M.I. Lomax, C.D. Lansford, S.A. Telian, B. Satar, H.A. Arts, H.K. El-Kashlan, W.E. Berryhill, Y. Raphael, T.E. Carey. (2004). Identification and characterization of choline transporter-like protein 2, an inner ear glycoprotein of 68 and 72 kDa that is the target of antibody-induced hearing loss. J Neurosci. 24:1772-1779.
Reuter, M.S., H. Tawamie, R. Buchert, O. Hosny Gebril, T. Froukh, C. Thiel, S. Uebe, A.B. Ekici, M. Krumbiegel, C. Zweier, J. Hoyer, K. Eberlein, J. Bauer, U. Scheller, T.M. Strom, S. Hoffjan, E.R. Abdelraouf, N.A. Meguid, A. Abboud, M.A. Al Khateeb, M. Fakher, S. Hamdan, A. Ismael, S. Muhammad, E. Abdallah, H. Sticht, D. Wieczorek, A. Reis, and R. Abou Jamra. (2017). Diagnostic Yield and Novel Candidate Genes by Exome Sequencing in 152 Consanguineous Families With Neurodevelopmental Disorders. JAMA Psychiatry 74: 293-299.
Taylor, A., S. Grapentine, J. Ichhpuniani, and M. Bakovic. (2021). Choline transporter-like proteins 1 and 2 are newly identified plasma membrane and mitochondrial ethanolamine transporters. J. Biol. Chem. 296: 100604.
Traiffort, E., S. O'Regan, and M. Ruat. (2013). The choline transporter-like family SLC44: properties and roles in human diseases. Mol Aspects Med 34: 646-654.
Yuan Z., L. Wagner, A. Poloumienko, M. Bakovic. (2004). Identification and expression of a mouse muscle-specific CTL1 gene. Gene. 341:305-312.
Yuan, Z., A. Tie, M. Tarnopolsky, and M. Bakovic. (2006). Genomic organization, promoter activity, and expression of the human choline transporter-like protein 1. Physiol Genomics 26: 76-90.
Zirka, G., P. Robert, J. Tilburg, V. Tishkova, C.X. Maracle, P. Legendre, B.J.M. van Vlijmen, M.C. Alessi, P.J. Lenting, P.E. Morange, and G.M. Thomas. (2021). Impaired adhesion of neutrophils expressing Slc44a2/HNA-3b to VWF protects against NETosis under venous shear rates. Blood 137: 2256-2266.